hypothetical protein (PA1547)

Organism: Pseudomonas aeruginosa PAO1
Location: Cytoplasmic Membrane
General function: oxidation-reduction process, cytochrome complex assembly